MNXR120760: reaction in the MetaNetX namespace

Reaction: S-adenosyl-L-homocysteine (MNXM1102167) + C34-phthiocerol A (MNXM167362) + H(+) (MNXM1) = S-adenosyl-L-methionine (MNXM1363767) + C33-phthiotriol A (MNXM164635)
Mass and charge balanced.
Compounds:
- S-adenosyl-L-homocysteine (MNXM1102167; chebi:57856), C14H20N6O5S, charge 0, SMILES NC1=NC=NC2=C1N=CN2[C@@H]1O[C@H](CSCC[C@H]([NH3+])C(=O)[O-])[C@@H](O)[C@H]1O
- C34-phthiocerol A (MNXM167362; metacycM:CPD-18633), C34H70O3, charge 0, SMILES CCCCCCCCCCCCCCCCCCCCC[C@@H](O)C[C@H](O)CCCC[C@H](C)[C@@H](CC)OC
- H(+) (MNXM1; mnx:PROTON), H, charge 1, SMILES [H+]
- S-adenosyl-L-methionine (MNXM1363767; chebi:59789), C15H23N6O5S, charge 1, SMILES C[S+](CC[C@H]([NH3+])C(=O)[O-])C[C@H]1O[C@@H](N2C=NC3=C2N=CN=C3N)[C@H](O)[C@@H]1O
- C33-phthiotriol A (MNXM164635; metacycM:CPD-18630), C33H68O3, charge 0, SMILES CCCCCCCCCCCCCCCCCCCCC[C@@H](O)C[C@H](O)CCCC[C@H](C)[C@H](O)CC
EC numbers: 2.1.1.M12

The same reaction in each source database:
- MetaCyc RXN-17228: S-adenosyl-L-methionine + C33-phthiotriol A => C34-phthiocerol A + S-adenosyl-L-homocysteine + H+
- ModelSEED rxn45476: S-Adenosyl-L-methionine + 4-methyldotriacontane-3,9,11-triol = S-Adenosyl-homocysteine + H+ + 3-methoxy-4-methyldotriacontane-9,11-diol
